Reaction: 2 Reduced [2Fe-2S] ferredoxin (MNXM1096341) + [Fe-S] cluster scaffold protein carrying a [4Fe-4S]2+ cluster (MNXM1096343) + 2 S-adenosyl-L-methionine (MNXM1363767) + Protein N6-(octanoyl)lysine (MNXM4090) = 2 Oxidized [2Fe-2S] ferredoxin (MNXM1096342) + [Fe-S] cluster scaffold protein (MNXM1096344) + 2 5'-deoxyadenosine (MNXM1103313) + 2 hydrogen sulfide (MNXM1366460) + 4 Fe(2+) (MNXM1370983) + [Protein]-N6-[(R)-dihydrolipoyl]-L-lysine (MNXM731217) + 2 L-methionine (MNXM738804)
Not balanced or not checked.
Compounds:
- Reduced [2Fe-2S] ferredoxin (MNXM1096341; keggC:C22150)
- [Fe-S] cluster scaffold protein carrying a [4Fe-4S]2+ cluster (MNXM1096343; keggC:C22154)
- S-adenosyl-L-methionine (MNXM1363767; chebi:59789), C15H23N6O5S, charge 1, SMILES C[S+](CC[C@H]([NH3+])C(=O)[O-])C[C@H]1O[C@@H](N2C=NC3=C2N=CN=C3N)[C@H](O)[C@@H]1O
- Protein N6-(octanoyl)lysine (MNXM4090; chebi:80398), C8H16NO*, charge 0, SMILES [*]NC(=O)CCCCCCC
- Oxidized [2Fe-2S] ferredoxin (MNXM1096342; keggC:C22151)
- [Fe-S] cluster scaffold protein (MNXM1096344; keggC:C22155)
- 5'-deoxyadenosine (MNXM1103313; chebi:17319), C10H13N5O3, charge 0, SMILES C[C@H]1O[C@@H](N2C=NC3=C2N=CN=C3N)[C@H](O)[C@@H]1O
- hydrogen sulfide (MNXM1366460; chebi:29919), HS, charge -1, SMILES [H][S-]
- Fe(2+) (MNXM1370983; chebi:29033), Fe, charge 2, SMILES [Fe+2]
- [Protein]-N6-[(R)-dihydrolipoyl]-L-lysine (MNXM731217; keggC:C16832), C8H16NOS2*, charge 0, SMILES [*]NC(=O)CCCC[C@@H](S)CCS
- L-methionine (MNXM738804; chebi:57844), C5H11NO2S, charge 0, SMILES CSCC[C@H]([NH3+])C(=O)[O-]

The same reaction in each source database:
- KEGG: [Protein]-N6-(octanoyl)-L-lysine + [Fe-S] cluster scaffold protein carrying a [4Fe-4S]2+ cluster + 2 S-Adenosyl-L-methionine + 2 Reduced [2Fe-2S] ferredoxin + 8 H+ <=> [Protein]-N6-[(R)-dihydrolipoyl]-L-lysine + [Fe-S] cluster scaffold protein + 2 Hydrogen sulfide + 4 Fe2+ + 2 L-Methionine + 2 5'-Deoxyadenosine + 2 Oxidized [2Fe-2S] ferredoxin

Names: [protein]-N6-(octanoyl)-L-lysine:an [Fe-S] cluster scaffold protein carrying a [4Fe-4S]2+ cluster sulfurtransferase; lipoyl synthase
EC numbers: 2.8.1.8 (lipoyl synthase)
Source identifiers: KEGG R07767
MetaNetX MNXR111355
